# PCID2-ENY2-GANP-SEM1-CETN2 complex

Organism: Homo sapiens
Source: CORUM
Purification: x-ray crystallography
Reference: PMID 22307388

Subunits (5):
- SEM1 (SEM1 26S proteasome subunit): 26S proteasome complex subunit SEM1
- MCM3AP (minichromosome maintenance complex component 3 associated protein): Germinal-center associated nuclear protein
- PCID2 (PCI domain containing 2): PCI domain-containing protein 2
- CETN2 (centrin 2): Centrin-2
- ENY2 (ENY2 transcription and export complex 2 subunit): Transcription and mRNA export factor ENY2

Functions: mRNA transport
